EC 7.4.2.2: ABC-type nonpolar-amino-acid transporter

Other names: nonpolar-amino-acid-transporting ATPase
Class: Translocases (EC 7.-.-.-) > Catalysing the translocation amino acids and peptides (EC 7.4.-.-) > Linked to the hydrolysis of a nucleoside triphosphate (EC 7.4.2.-)
Reaction catalysed:
- ATP + H2O + nonpolar amino acid-[nonpolar amino acid-binding protein]Side 1 = ADP + phosphate + nonpolar amino acidSide 2 + [nonpolar amino acid-binding protein]Side 1
Comments:
- An ATP-binding cassette (ABC) type transporter, characterized by the presence of two similar ATP-binding domains/proteins and two integral membrane domains/proteins.
- The enzyme, found in bacteria, interacts with an extracytoplasmic substrate binding protein.
- This entry comprises enzymes that import Leu, Ile and Val.
- Formerly EC 3.6.3.22.
